EC 1.2.3.1: aldehyde oxidase

Reaction catalysed:
- an aldehyde + O2 + H2O = a carboxylate + H2O2 + H(+)
Other names: quinoline oxidase; retinal oxidase
Comments:
- The enzyme from liver exhibits a broad substrate specificity, and is involved in the metabolism of xenobiotics, including the oxidation of N-heterocycles and aldehydes and the reduction of N-oxides, nitrosamines, hydroxamic acids, azo dyes, nitropolycyclic aromatic hydrocarbons, and sulfoxides.
- The enzyme is also responsible for the oxidation of retinal, an activity that was initially attributed to a distinct enzyme (EC 1.2.3.11).
- Formerly EC 1.2.3.11.
Class: Oxidoreductases (EC 1.-.-.-) > Acting on the aldehyde or oxo group of donors (EC 1.2.-.-) > With oxygen as acceptor (EC 1.2.3.-)
Rhea reactions: an aldehyde + O2 + H2O = a carboxylate + H2O2 + H(+) (RHEA:16829); all-trans-retinal + O2 + H2O = all-trans-retinoate + H2O2 + H(+) (RHEA:22520)
Cofactors recorded on its proteins: [2Fe-2S] cluster (22), FAD (22), Mo-molybdopterin (22)

Swiss-Prot proteins (25 in 12 organisms):
- Arabidopsis thaliana (Mouse-ear cress): AAO4 (Q7G191), GLOX1 (Q9FYG4)
- Artemisia annua (Sweet wormwood): A0A2H4HHY6
- Bos taurus (Bovine): AOX1 (P48034)
- Caenorhabditis elegans: gad-3 (Q960A1)
- Cavia porcellus (Guinea pig): AOX1 (H9TB17), AOX2 (H9TB19), AOX4 (H9TB18)
- Homo sapiens (Human): AOX1 (Q06278)
- Macaca fascicularis (Crab-eating macaque) (Cynomolgus monkey): AOX1 (Q5FB27), AOX2 (C4NYZ3)
- Mus musculus (Mouse): Aox1 (O54754), Aox2 (Q5SGK3), Aox3 (G3X982), Aox4 (Q3TYQ9)
- Oryctolagus cuniculus (Rabbit): AOX1 (P80456)
- Oryza sativa subsp. japonica (Rice): Os10g0138100 (Q7XH05), Os03g0790900 (Q852M1), Os03g0790700 (Q852M2), Os07g0282300 (Q69R21)
- Rattus norvegicus (Rat): Aox1 (Q9Z0U5), Aox2 (Q5QE78), Aox3 (Q5QE80), Aox4 (Q5QE79)
- Vitis pseudoreticulata (Chinese wild grapevine): GLOX (Q3HRQ2)
